Reaction: pool <-> Caspase-3 (SABIO-RK)

Homo sapiens: enzyme, CASP3 (P42574). Source: Mathematical modeling identifies inhibitors of apoptosis as mediators of positive feedback and bistability (PMID 16978046).
  pool => Caspase-3